osthol
Homo sapiens, Comparative Toxicogenomics Database, MeSH C046627

Osthol results in increased expression of protein:
- BAK1, BAX, FADD, FAS, RIPK1, TNFRSF10B, TNFRSF10D, TNFRSF1A, TNFRSF1B (PMID 29319219)
- PPARA (PMID 19682441)
- PTEN (PMID 31870840)

Osthol results in decreased expression of protein:
- BIRC5, CCNB1, CDK1, MKI67, PARP1 (PMID 31870840)
- BCL2 (PMID 29319219)

Osthol results in increased cleavage of protein:
- CASP3, CASP8, CASP9, PARP1 (PMID 29319219)

Osthol results in increased phosphorylation of protein:
- MAPK1, MAPK3, MAPK8, MAPK9 (PMID 29319219)

Osthol results in increased expression of mRNA:
- ACSL1, CPT1A, PPARA (PMID 19682441)

Osthol results in decreased phosphorylation of protein:
- AKT1 (PMID 31870840)
- NFKBIA (PMID 22503731)

Osthol results in decreased expression of mRNA:
- MALAT1 (PMID 24244343)
- MMP9 (PMID 22503731)

Osthol results in increased expression of protein alternative form:
- BCL2L11 (PMID 29319219)

Osthol results in increased expression of protein modified form:
- BID (PMID 29319219)

Osthol results in decreased activity of protein:
- MMP2 (PMID 22503731)

Osthol results in decreased degradation of protein:
- NFKBIA (PMID 22503731)

Osthol affects the localization of protein:
- RELA (PMID 22503731)

Interactions in context:
- CYP1A2 protein results in increased metabolism of osthol (PMID 39793773)
- CYP2D6 protein affects the metabolism of osthol (PMID 39793773)
- CYP3A4 protein results in increased metabolism of osthol (PMID 39793773)
- CYP3A5 protein affects the metabolism of osthol (PMID 39793773)
- osthol inhibits the reaction [RELA protein binds to MMP9 promoter] (PMID 22503731)
- osthol results in decreased activity of and results in decreased expression of MMP9 protein (PMID 22503731)
- benzyloxycarbonylleucyl-leucyl-leucine aldehyde inhibits the reaction [osthol results in decreased phosphorylation of and results in decreased degradation of NFKBIA protein] (PMID 22503731)
- osthol results in decreased expression of and results in increased cleavage of PARP1 protein (PMID 31870840)
- [platycodin D co-treated with osthol] inhibits the reaction [TGFB1 protein results in increased phosphorylation of SMAD2 protein] (PMID 23603464)
- [platycodin D co-treated with osthol] results in decreased expression of SMAD2 mRNA (PMID 23603464)
- [platycodin D co-treated with osthol] results in decreased expression of SMAD2 protein (PMID 23603464)
- [platycodin D co-treated with osthol] inhibits the reaction [TGFB1 protein results in increased phosphorylation of SMAD3 protein] (PMID 23603464)
- [platycodin D co-treated with osthol] results in decreased expression of SMAD3 mRNA (PMID 23603464)
- [platycodin D co-treated with osthol] results in decreased expression of SMAD3 protein (PMID 23603464)
- [platycodin D co-treated with osthol] results in decreased expression of SMAD4 mRNA (PMID 23603464)
- [platycodin D co-treated with osthol] results in decreased expression of SMAD4 protein (PMID 23603464)
- [platycodin D co-treated with osthol] results in decreased expression of TGFBR2 mRNA (PMID 23603464)
- [platycodin D co-treated with osthol] results in decreased expression of TGFBR2 protein (PMID 23603464)

Effects on cell and tissue processes:
- osthol results in decreased activation of protein kinase B activity, in Nasopharynx, Epithelium, Cell Line, Tumor (PMID 29319219)
- osthol results in increased apoptotic process, in Pharynx, Cell Line, Tumor (PMID 31870840)
- osthol results in increased apoptotic process, in Tongue, Cell Line, Tumor (PMID 31870840)
- osthol results in decreased cell population proliferation, in Pharynx, Cell Line, Tumor (PMID 31870840)
- osthol results in decreased cellular metabolic process, in Pharynx, Cell Line, Tumor (PMID 31870840)
- osthol results in decreased cellular metabolic process, in Tongue, Cell Line, Tumor (PMID 31870840)
- osthol results in decreased cellular metabolic process, in Larynx, Cell Line, Tumor (PMID 31870840)
- [osthol results in increased negative regulation of mitotic cell cycle] which results in decreased G0 to G1 transition, in Pharynx, Cell Line, Tumor (PMID 31870840)
- [osthol results in increased negative regulation of mitotic cell cycle] which results in decreased G0 to G1 transition, in Tongue, Cell Line, Tumor (PMID 31870840)
- [osthol results in increased negative regulation of mitotic cell cycle] which results in increased G2/M transition of mitotic cell cycle, in Pharynx, Cell Line, Tumor (PMID 31870840)
- [osthol results in increased negative regulation of mitotic cell cycle] which results in increased G2/M transition of mitotic cell cycle, in Tongue, Cell Line, Tumor (PMID 31870840)
- osthol results in increased negative regulation of cell population proliferation, in Nasopharynx, Epithelium, Cell Line, Tumor (PMID 29319219)
- [platycodin D co-treated with osthol] results in increased negative regulation of cell population proliferation, in Breast, Cell Line, Tumor (PMID 23603464)
- osthol results in increased negative regulation of mitotic cell cycle, in Pharynx, Cell Line, Tumor (PMID 31870840)
- osthol results in increased negative regulation of mitotic cell cycle, in Tongue, Cell Line, Tumor (PMID 31870840)
- [platycodin D co-treated with osthol] results in increased negative regulation of SMAD protein signal transduction, in Breast, Cell Line, Tumor (PMID 23603464)
- osthol results in increased positive regulation of apoptotic process, in Nasopharynx, Epithelium, Cell Line, Tumor (PMID 29319219)
